Relations of Homo sapiens MIR4746 in Comparative Toxicogenomics Database, through Pathway Commons

MIR4746 is affected by chromium(6+) [PMID 35101437]; sodium arsenite [PMID 34032870].